Phosphorus Metabolism (pathway)

ModelSEED model template for Gram-negative bacteria, version 7. Each reaction is followed by the functional roles that bring it into a model.

H2O + Glycerone-phosphate => Phosphate + Glycerone (rxn00743; conditional)
  requires: Alkaline phosphatase (EC 3.1.3.1)
H2O [cytosol] + ATP [cytosol] + Phosphate [extracellular] => ADP [cytosol] + 2 Phosphate [cytosol] + H+ [cytosol] (rxn05145; conditional)
  requires: (Phosphate ABC transporter, periplasmic phosphate-binding protein PstS (TC 3.A.1.7.1) AND Phosphate transport system permease protein PstC (TC 3.A.1.7.1) AND Phosphate transport system permease protein PstA (TC 3.A.1.7.1) AND Phosphate transport ATP-binding protein PstB (TC 3.A.1.7.1) AND Phosphate ABC transporter, periplasmic phosphate-binding protein pstS AND Phosphate ABC transporter, permease protein PstA (TC 3.A.1.7.1) AND Phosphate ABC transporter, ATP-binding protein PstB (TC 3.A.1.7.1) AND Phosphate ABC transporter, substrate-binding protein PstS (TC 3.A.1.7.1) AND Phosphate ABC transporter, permease protein PstC (TC 3.A.1.7.1)) OR Putative periplasmic phosphate-binding protein PstS, Mycoplasma type OR ABC transporter, ATP-binding protein
Phosphate [cytosol] + H+ [cytosol] => Phosphate [extracellular] + H+ [extracellular] (rxn05312; conditional)
  requires: Probable low-affinity inorganic phosphate transporter OR Low-affinity inorganic phosphate transporter
PPi [cytosol] + H+ [cytosol] => PPi [extracellular] + H+ [extracellular] (rxn11268; conditional)
  requires: Probable low-affinity inorganic phosphate transporter OR Low-affinity inorganic phosphate transporter